PPAT (Homo sapiens): relations recorded in HumanCyc
The pairs below are inferred automatically from reactions and complexes. Any citations are for those, not for the pair itself.

PPAT catalyses a step that follows the step catalysed by GLUL [PMID 762062, 4348202, 4726295, 8106516, 8380692, 8551033 and 5 more]; PRPS1 [PMID 762062, 4328836, 4348202, 4726295, 8106516, 8253776 and 3 more]; PRPS1L1 [PMID 762062, 4328836, 4348202, 4726295, 8106516, 8380692 and 1 more]; PRPS2 [PMID 762062, 4328836, 4348202, 4726295, 8106516, 8253776 and 3 more]; SLC38A1 [PMID 8106516, 8380692, 9108165, 10747860, 10891391, 10930503 and 3 more]; SLC38A5 [PMID 8106516, 8380692, 9108165, 10823827, 12845534]; SLC3A2 [PMID 8106516, 8380692, 9108165, 10734121, 10863037, 11546643 and 2 more]; SLC7A6 [PMID 8106516, 8380692, 9108165, 11546643, 14770309, 14770310 and 1 more]; UCKL1 [PMID 8106516].
PPAT catalyses a step that precedes the step catalysed by ABAT [PMID 8106516]; EARS2 [PMID 8106516]; EPRS1 [PMID 762062, 4348202, 4726295, 8106516, 8188258, 8380692 and 1 more]; FPGS [PMID 762062, 1409616, 4348202, 4726295, 8106516, 8380692 and 4 more]; GAD1 [PMID 762062, 1924293, 4348202, 4726295, 8088791, 8106516 and 7 more]; GAD2 [PMID 762062, 1924293, 4348202, 4726295, 8088791, 8106516 and 7 more]; GCLC [PMID 762062, 4348202, 4726295, 7826375, 8106516, 8380692 and 7 more]; GCLM [PMID 762062, 4348202, 4726295, 7826375, 8106516, 8380692 and 7 more]; GLUL [PMID 762062, 4348202, 4726295, 8106516, 8380692, 8551033 and 6 more]; GOT1 [PMID 2225456, 3346220, 6930651, 7113743, 7460273, 8106516 and 4 more]; GOT1L1 [PMID 8106516]; GPT [PMID 762062, 1931970, 4348202, 4726295, 8106516, 8380692 and 4 more]; GPT2 [PMID 8106516, 8380692, 9108165, 11863375]; NAGS [PMID 7126172, 8106516]; PSAT1 [PMID 762062, 4348202, 4726295, 8106516, 8380692, 9108165 and 2 more]; RIMKLA [PMID 762062, 4348202, 4726295, 8106516, 8380692, 18388293 and 3 more]; SLC17A6 [PMID 762062, 4348202, 4726295, 8106516, 8380692, 8632143 and 7 more]; SLC17A7 [PMID 762062, 4348202, 4726295, 8106516, 8380692, 8632143 and 9 more]; SLC17A8 [PMID 762062, 4348202, 4726295, 8106516, 8380692, 8632143 and 8 more]; SLC3A2 [PMID 762062, 4348202, 4726295, 7358676, 8106516, 8380692 and 5 more]; SLC7A11 [PMID 762062, 4348202, 4726295, 7358676, 8106516, 8380692 and 5 more].